BZW1 (Homo sapiens): relations recorded in HumanCyc
These relations were computed from reaction records, so a cited paper may support only one of the underlying steps.

BZW1 catalyses a step that follows the step catalysed by AOC2; AOC3 [PMID 8920635]; CH25H [PMID 9852097]; COQ7 [PMID 10501970]; DIO1; DIO2 [PMID 10403186, 11108274, 12586771, 18339710, 18821722]; DIO3 [PMID 7593630, 12586771, 12746313, 18339710, 18821722]; MAOA [PMID 11812236]; MAOB [PMID 16402116]; MOCOS; MOCS1; PTGS1 [PMID 1907252]; PTGS2 [PMID 7568157, 12391014, 15753205, 16373578]; SCLY; TYR [PMID 11171088]; TYRP1.
BZW1 catalyses a step that precedes the step catalysed by CAT [PMID 10666617, 12872997]; CH25H [PMID 9852097]; COQ7 [PMID 10501970]; DIO1; DIO2 [PMID 10403186, 11108274, 12586771, 18339710, 18821722]; DIO3 [PMID 7593630, 12586771, 12746313, 18339710, 18821722]; EPX; GPX1 [PMID 5549561, 8204670]; GPX2 [PMID 8428933]; GPX3 [PMID 3619451, 3668526]; GPX5; GPX6; GPX7 [PMID 22157330]; GPX8; LPO; MOCOS; MOCS1; PRDX1; PRDX2; PTGS1 [PMID 1907252]; PTGS2 [PMID 7568157, 12391014, 15753205, 16373578]; PXDN; PXDNL; SCLY; TPO.
BZW1 catalyses a step that precedes the step catalysed by TYR [PMID 11171088]; TYRP1.
BZW1 controls consumption of acceptor; aldehyde; geranial.
BZW1 controls production of carboxylic acid anion; geranate; hydrogen donor; hydrogen peroxide.